Epigenetic mediators involved in the establishment and erasure of histone post-translational modifications and DNA methylation, as described in the text
Regulation Is in the Air: The Relationship between Hypoxia and Epigenetics in Cancer. Diego Camuzi, et al. Cells. 2019 Apr;8(4):300. PMC6523720, F1

Epigenetic mediators involved in the establishment and erasure of histone post-translational modifications and DNA methylation, as described in the text. Histone acetyltransferases (HATs) are responsible for the transfer of an acetyl group to different histone amino acid residues, including lysines 4 and 9 (K4 and K9). Histone deacetylases (HDACs) catalyze the removal of this group. Methyl groups can also be added to different amino acids in the tails of the histones by histone methyltransferases (HMTs) and removed by histone demethylases (HDMs). Histone acetylation always results in an active chromatin status, while the effects of histone methylation depends on the number of groups added and the amino acid residue involved. As exemplified in the figure, H3K27me3 and H3K9me3 are repressive marks, while H3K4me3 is an active mark. DNA methylation takes place more frequently in cytosines followed by guanines in the so-called CpG sites, reaction catalyzed by DNA-methyltransferases (DNMTs) using S-adenosylmethionine (SAM) as methyl donor. The erasure of DNA methylation can be driven by an active pathway, either by sequential oxidations or deamination. In the oxidation pathway (depicted in red), Ten-eleven translocation enzymes (TETs) catalyze the conversion of 5-methylcytosine (5mC) in 5-hydroxymethylcytosine (5hmC), which is further oxidized to form 5-formylcytosine (5fC) and 5-carboxylcytosine (5caC). Both 5fC and 5caC are recognized by the base excision repair (BER) machinery and removed from the DNA strand, resulting in the reincorporation of a non-methylated cytosine. In the deamination pathway (depicted in purple), 5mC and 5hmC can be deaminated by AID/APOBEC (Activity Induced Deaminase/Apolipoprotein B mRNA Editing Catalytic Polypeptide-like) family of enzymes, generating thymine and 5-hydroxymethyluracil (5hmU), respectively. The mispairing of these bases with guanine in the opposite strand activates the BER machinery and results in the reincorporation of a non-methylated cytosine. G9a: histone methyltransferase G9a; SET7/9: histone-lysine N-methyltransferase SETD7; JARID: Jumonji/ARID Domain-Containing Protein; JMJD: Jumonji Domain-Containing Protein; LSD1: Lysine-specific demethylase 1; SAH: S -adenosylhomocysteine.

Possible Homo sapiens genes, matched automatically to the figure's text: HDAC1, HDAC4, HDAC6, HDAC9, HDAC10, HDAC7, HDAC2, HDAC3, HDAC5, HDAC8, CS, APCS
Possible Mus musculus genes, matched automatically to the figure's text: H3, Hdac1, Hdac4, Hdac6, Hdac9, Hdac10, Hdac7, Hdac2, Hdac3, Hdac8, Hm, Cs, Apcs
